CGAS-STING signaling pathway
The role of cGAS-STING signaling in the liver and gastrointestinal system: from signaling networks to target intervention. Zhengli Tan, et al. Front Immunol. 2025;16(NA). PMC12484178, F2

An overview of the cGAS-STING signaling pathway. The process begins when microbial DNA, genomic DNA, or mtDNA trigger cGAS, resulting in the creation of the second messenger, cGAMP. cGAMP subsequently stimulates STING, thereby activating the cGAS-STING-TANK-TBK1-IRF3/NF-κB signaling cascade. This activation results in the expression of type I IFNs and pro-inflammatory cytokines. In addition to cGAMP, cyclic di-adenosine monophosphate (c-di-AMP) or cyclic di-guanosine monophosphate (c-di-GMP) can directly activate STING. Furthermore, cGAMP can activate STING in neighboring cells through gap junctions

Text mining of the figure suggests these Homo sapiens genes: CGAS, TBK1, IRF3
